xanthosine
Mus musculus, Comparative Toxicogenomics Database, MeSH C005893

Effects on cell and tissue processes:
- [2-chloroethyl ethyl sulfide affects metabolic process] which results in increased abundance of xanthosine, in Plasma (PMID 34534560)
- [[Benzo(a)pyrene co-treated with 4-(N-methyl-N-nitrosamino)-1-(3-pyridyl)-1-butanone] affects metabolic process] which affects the abundance of xanthosine, in Feces (PMID 33939976)
- [Diquat affects ribonucleoside metabolic process] which results in decreased abundance of xanthosine, in Kidney (PMID 36851058)
- [Cisplatin affects xanthine metabolic process] which affects the abundance of xanthosine, in Serum (PMID 35447140)
- [Doxorubicin affects xanthine metabolic process] which results in increased abundance of xanthosine, in Heart (PMID 36100043)
- [Glyphosate affects xanthine metabolic process] which results in decreased abundance of xanthosine, in Testis (PMID 37087751)
- Omeprazole affects the reaction [[Cisplatin affects xanthine metabolic process] which affects the abundance of xanthosine], in Serum (PMID 35447140)
